Pathway figure: Noncanonical Wnt signaling pathway
Paper: Wnt/β-Catenin Signaling in Liver Development, Homeostasis, and Pathobiology. Jacquelyn O. Russell, et al. Annu Rev Pathol. ;13:351-378. PMC5927358, F2
Automatic matches of the figure's words to Mus musculus gene names (unchecked): Rhoa, pcp, Ror2

Caption: Noncanonical Wnt signaling pathway. (Left) In the planar cell polarity pathway, Wnt ligands bind to a complex consisting of certain Frizzled receptors, Ror2, and Dishevelled, which triggers activation of RhoA and ROCK or, alternatively, activation of Rac and JNK signaling, to regulate cell polarity and migration. (Right) In the Wnt/calcium pathway, Wnt ligands bind to a complex consisting of Frizzled receptors, Dishevelled, and G proteins, which leads to the activation of PLC and the generation of DAG and IP3. DAG activates PKC whereas IP3 promotes increased intracellular calcium levels, which leads to the activation of CaMKII and CaN, which, in turn, regulates cell migration and proliferation. Abbreviations: βγ, G protein signaling subunit β/γ; CaMKII, calcium/calmodulin-dependent; CaN, calcineurin; DAG, diacylglycerol; Dvl, Dishevelled; Gα, G protein subunit α; IP3, inositol 1,4,5-triphosphate; JNK, c-Jun N-terminal kinase; PCP, planar cell polarity; PKC, protein kinase C; PLC, phospholipase C; PIP2, phosphatidylinositol 4,5 biphosphate; Rac, Ras-related C3 botulinum toxin substrate; RhoA, Ras homolog gene family, member A; ROCK, Rho-associated protein kinase; Ror2, receptor tyrosine kinase-like orphan receptor 2.
